Arf1-beta/delta-coat protein subcomplex
Organism: Oryctolagus cuniculus
Source: CORUM 5.0

Subunits:
1. 
2. Arcn1
3. COPB1